Category: Glioblastoma cells
Organism: Homo sapiens
Source: UniProt tissue, tissue

Members (4):
1. BAALC, CHTOP, TET1, VAT1